The Type B Influenza Virus NB Channel (NB-C) Family (TC 1.A.32)

Transporter Classification Database family. Class 1: Channels/Pores; subclass 1.A: α-Type Channels.

The mechanisms and functions of viral channel proteins have been reviewed by Fischer and Hsu (2011) and Fischer et al. (2012). The 100 residue integral membrane NB glycoprotein of influenza virus type B forms voltage-independent ion channels. It consists of an N-terminal extracellular 20 residue domain, a single 20 residue TMS, and a C-terminal cytoplasmic 60 residue domain. It is present in the membranes of virus-infected cells. In these respects, it resembles the Matrix-2 channel peptides of influenza virus type A (TC# 1.A.19), but the NB and M2 channel proteins exhibit no perceptible sequence similarity. The TMS of NB displays ser-4, thr-8, and ser-12 on the same side of the putative helix with most other residues being hydrophobic. This is not a characteristic of M2. Moreover, M2 is a proton-conducting channel while NB is a general ion-conducting channel. Thus, although M2 and NB may possibly be distant homologues (based on similar sizes, typologies and channel-like functions), homology cannot be demonstrated. These two systems are therefore assigned to different families.

At neutral pH, NB channels are more permeable to Na+ than Cl- (PNa+/PCl- @ 10 at pH 6.5), but at pH 2.5, the permeability to Cl- is four-fold higher than that to Na+. NB induces a Na+-dependent H+ current and a pH-activated Cl- current. Conductance is concentration-dependent with multiple conductance levels, probably corresponding to different oligomerization states: n = 4 , 5 and 6.

The generalized transport reaction catalyzed by the NB channel is:

Ions (in) ions (out)